Organism: Escherichia coli APEC O1
EC: 4.2.1.20
Specific function: The alpha subunit is responsible for the aldol cleavage of indoleglycerol phosphate to indole and glyceraldehyde 3-phosphate.
Domains: Trp_syntA (PF00290)

## Pathways
Biosynthesis of amino acids (map01230); Biosynthesis of secondary metabolites (map01110); Glycine, serine and threonine metabolism (map00260); L-tryptophan biosynthesis; Phenylalanine, tyrosine and tryptophan biosynthesis (map00400)

## Gene Ontology
Molecular function: tryptophan synthase activity

## References
PMID 17293413

Protein: Tryptophan synthase alpha chain (gene TRPA, UniProt A1AAN0, HMDBP13301)